Trichlorobenzene A (cpd03998) in ModelSEED biochemistry

formula C6H3Cl3, charge 0, mass 180.0; SMILES Clc1ccc(Cl)c(Cl)c1; InChIKey PBKONEOXTCPAFI-UHFFFAOYSA-N

Synonyms: 1,2,4-TCB; 1,2,4-Trichlorbenzol; 1,2,4-Trichlorobenzene; 1,2,4-trichlorobenzene; 1,2,5-trichlorobenzene; as-trichlorobenzene; unsym-trichlorobenzene

KEGG C06594; MetaCyc 124-TCB; ChEBI 28222

Formed in:
- p-Dichlorobenzene => H+ + Trichlorobenzene A (rxn04664)
Consumed in:
- H+ + Cl- + Trichlorobenzene A <=> 1,3,4,6-Tetrachloro-1,4-cyclohexadiene (rxn03779)
- NADH + O2 + H+ + Trichlorobenzene A => NAD + 3,4,6-Trichloro-cis-1,2-dihydroxycyclohexa-3,5-diene (rxn04646, EC 1.14.12.-)